thiazolyl blue
Mus musculus, Comparative Toxicogenomics Database, MeSH C022616

Interactions in context:
- [Calcium results in increased activity of ACO2 protein] which results in increased reduction of thiazolyl blue (PMID 12548706)
- [Potassium deficiency results in decreased activity of ACO2 protein] which results in decreased reduction of thiazolyl blue (PMID 12548706)

Effects on cell and tissue processes:
- [3,4',5-trimethoxystilbene results in increased xenobiotic metabolic process] which results in increased reduction of thiazolyl blue, in Hepatocytes, Cell Line, Tumor (PMID 27159630)
- [beta-Naphthoflavone results in increased xenobiotic metabolic process] which results in increased reduction of thiazolyl blue, in Hepatocytes, Cell Line, Tumor (PMID 27159630)
- [Resveratrol analog results in increased xenobiotic metabolic process] which results in increased reduction of thiazolyl blue, in Hepatocytes, Cell Line, Tumor (PMID 27159630)
- [Resveratrol results in increased xenobiotic metabolic process] which results in increased reduction of thiazolyl blue, in Hepatocytes, Cell Line, Tumor (PMID 27159630)
